MNXR171384: S-inosyl-L-homocysteine hydrolase (inosine-forming)

Reaction: inosine (MNXM1103335) + L-homocysteine (MNXM123) = S-inosyl-L-homocysteine (MNXM4817) + H2O (WATER)
Mass and charge balanced.
Compounds:
- inosine (MNXM1103335; chebi:17596), C10H12N4O5, charge 0, SMILES OC[C@H]1O[C@@H](N2C=NC3=C2N=CN=C3O)[C@H](O)[C@@H]1O
- L-homocysteine (MNXM123; chebi:58199), C4H9NO2S, charge 0, SMILES [NH3+][C@@H](CCS)C(=O)[O-]
- S-inosyl-L-homocysteine (MNXM4817; chebi:57985), C14H19N5O6S, charge 0, SMILES [NH3+][C@@H](CCSC[C@H]1O[C@@H](N2C=NC3=C2N=CN=C3O)[C@H](O)[C@@H]1O)C(=O)[O-]
- H2O (WATER; mnx:WATER), H2O, charge 0, SMILES [H]O[H]
EC numbers: 3.13.1.9 (S-inosyl-L-homocysteine hydrolase); 3.3.1.1 (Transferred entry: 3.13.2.1)

The same reaction in each source database:
- KEGG R12588 (S-inosyl-L-homocysteine hydrolase (inosine-forming)): S-Inosyl-L-homocysteine + H2O <=> Inosine + L-Homocysteine
- MetaCyc RXN-20698: S-inosyl-L-homocysteine + H2O => inosine + L-homocysteine
- Rhea 59828: S-inosyl-L-homocysteine + H2O = L-homocysteine + inosine
- SABIO-RK 14986: H2O + S-Inosyl-L-homocysteine = Inosine + L-Homocysteine
